MNXR196881: THN monooxygenase

Reaction: flaviolin (MNXM1372540) + H(+) (MNXM1) + H2O (WATER) = naphthalene-1,3,6,8-tetrol (MNXM3320) + O2 (MNXM735438)
Mass and charge balanced.
Compounds:
- flaviolin (MNXM1372540; chebi:58696), C10H5O5, charge -1, SMILES O=C1C=C([O-])C(=O)C2=C1C(O)=CC(O)=C2
- H(+) (MNXM1; mnx:PROTON), H, charge 1, SMILES [H+]
- H2O (WATER; mnx:WATER), H2O, charge 0, SMILES [H]O[H]
- naphthalene-1,3,6,8-tetrol (MNXM3320; chebi:18365), C10H8O4, charge 0, SMILES OC1=CC2=CC(O)=CC(O)=C2C(O)=C1
- O2 (MNXM735438; chebi:15379), O2, charge 0, SMILES O=O
EC numbers: 1.13.12

The same reaction in each source database:
- MetaCyc RXN-15586 (THN monooxygenase): 1,3,6,8-naphthalenetetrol + dioxygen => flaviolin + H2O + H+
